Curated chemical-gene interactions, Comparative Toxicogenomics Database
Organism: Homo sapiens

The compound results in decreased activity of protein:
- CES1, CES2, CES3 (PMID 11950785)
- BCHE (PMID 28299395)

Interactions in context:
- the compound inhibits the reaction [AADAC protein results in decreased acetylation of Rifabutin] (PMID 21856291)
- the compound inhibits the reaction [AADAC protein results in decreased acetylation of Rifampin] (PMID 21856291)
- the compound inhibits the reaction [AADAC protein results in decreased acetylation of rifapentine] (PMID 21856291)
- the compound inhibits the reaction [BCHE protein results in increased hydrolysis of acetylthiocholine iodide] (PMID 28299395)
- the compound inhibits the reaction [BCHE protein results in increased hydrolysis of phenyl valerate] (PMID 28299395)
- the compound inhibits the reaction [phenylsaligenin cyclic phosphate results in increased activity of CASP3 protein] (PMID 11032765)
- the compound inhibits the reaction [tri-o-cresyl phosphate results in increased activity of CASP3 protein] (PMID 11032765)
- the compound promotes the reaction [anandamide binds to and results in increased activity of TRPV1 protein] (PMID 11278420)

Compound: Phenylmethylsulfonyl Fluoride (MeSH D010664)
